ITGA5-ITGB1-SPP1 complex

Organism: Homo sapiens

Subunits
Integrin alpha-5 (ITGA5, UniProt P08648). Integrin alpha-5/beta-1 is a receptor for fibronectin and fibrinogen. It recognizes the sequence R-G-D in its ligands. In case of HIV-1 infection, the interaction with extracellular viral Tat protein seems to enhance angiogenesis in Kaposi's sarcoma lesions.
Integrin beta-1 (ITGB1, UniProt P05556)
Osteopontin (SPP1, UniProt P10451). Binds tightly to hydroxyapatite. Appears to form an integral part of the mineralized matrix. Probably important to cell-matrix interaction.